Organism: Escherichia coli K-12 MG1655
Source: RegulonDB 14.5
Location: 2320043-2323251, forward strand
Promoter sequences: the transcription start is the capital letter

Genes in order:
1. atoS (b2219): sensor histidine kinase AtoS
2. atoC (b2220): DNA-binding transcriptional activator/ornithine decarboxylase inhibitor AtoC

Transcription units:
- atoS, atoC. Weak evidence, PMID 17224065.

Operon: atoSC
